Organism: Homo sapiens
Source: TCDB, family

Members (5):
- EPB41, FERMT1, FRMD7, TLN1, TLN2

Category: Ezrin/Radixin/Moesin (Ezrin)